paw (ZFIN:ZDB-GENE-070117-2243)
Organism: Danio rerio
Type: Gene Ontology causal activity model

Annotated activities:
- ZDB-GENE-070117-2243 acts causally upstream of or within erythrocyte maturation [mutant phenotype: PMID 9007250]